Automatic matches of the figure's words to Homo sapiens gene names (unchecked): ACY1, CERK, LPP

Caption: Some sphingolipid fundamentals. (A) Depictions of sphingomyelin and ceramide. The bonds cleaved by SMase C and SMase D are indicated. (B) De novo synthesis of sphingomyelin. The first four enzymatic steps of the de novo pathway take place at the cytoplasmic face of the ER, the last step at the cytoplasmic face of the Golgi complex. Breakdown of cellular sphingomyelin and resynthesis of sphingomyelin from ceramide also occur at other locations in the cell. Separate branches of the de novo synthetic pathway (not depicted) lead from ceramide to the two major classes of glycosphingolipids. (C) Sphingomyelin metabolism. Mammalian cellular enzymes are able to catalyze all the steps indicated, except the conversion of sphingomyelin to ceramide-1-phosphate. Specific SMase D enzymes that catalyze this step have been isolated from C. pseudotuberculosis and from spider venoms. The spider SMase D product is ceramide 1,3-cyclic phosphate rather than ceramide-1-phosphate (), adding a further nuance, since it is not clear whether the cyclic phosphate is readily metabolized by mammalian cellular enzymes. Although the mapped metabolic pathways provide guidance, it is still necessary to determine the actual extent and pattern of sphingomyelin metabolism for any specific cell type, localization in the cell, and experimental condition. CERK, ceramide kinase; LPP, lipid phosphate phosphatase; S1P phosphatase, sphingosine-1-phosphate phosphatase; S1P lyase, sphingosine-1-phosphate lyase. See for a complete discussion of sphingolipid synthesis and degradation.
Paper: Sphingomyelin, ORAI1 channels, and cellular Ca2+ signaling. Patrick G. Hogan. J Gen Physiol. 2015 Sep;146(3):195-200. PMC4555477, Figure 1
Pathway figure: Some sphingolipid fundamentals
